a UDP-2-N,3-O-bis[(3R)-3-hydroxyacyl]-alpha-D-glucosamine (cpd37751) in ModelSEED biochemistry

formula C21H29N3O20P2R2, charge -2; SMILES *[C@@H](O)CC(=O)N[C@H]1[C@@H](OP(=O)([O-])OP(=O)([O-])OC[C@H]2O[C@@H](n3ccc(=O)[nH]c3=O)[C@H](O)[C@@H]2O)O[C@H](CO)[C@@H](O)[C@@H]1OC(=O)C[C@@H](*)O

ChEBI 137748

Formed in:
- a UDP-3-O-[(3R)-3-hydroxyacyl]-alpha-D-glucosamine + a (3R)-hydroxyacyl-[ACP] <=> H+ + ACP + a UDP-2-N,3-O-bis[(3R)-3-hydroxyacyl]-alpha-D-glucosamine (rxn53579)
Consumed in:
- H2O + a UDP-2-N,3-O-bis[(3R)-3-hydroxyacyl]-alpha-D-glucosamine <=> 2 H+ + UMP + a lipid X (rxn56405)
- a UDP-2-N,3-O-bis[(3R)-3-hydroxyacyl]-alpha-D-glucosamine + a lipid X <=> UDP + H+ + a lipid A disaccharide (rxn56406)